MIBiG BGC0002018: azomycin

Organism: Streptomyces cattleya NRRL 8057 = DSM 46488 (NCBI taxon 1003195)
Biosynthetic class: other
Locus: NC_016111.1, positions 440312-445098
Annotation: completeness unknown, quality questionable.

Compounds
- azomycin

Genes, in cluster order
- SCAT_RS09940 (WP_014627306.1): class I SAM-dependent methyltransferase. EC 2.1.1.-
- SCAT_RS37905 (WP_014141157.1): Rieske 2Fe-2S domain-containing protein
- SCAT_RS09950 (WP_014627307.1): iron-containing redox enzyme family protein
- SCAT_RS09955 (WP_014141159.1): dihydrodipicolinate synthase family protein
- SCAT_RS09960 (WP_014141160.1): DUF6190 family protein
- SCAT_RS09965 (WP_014141161.1): aminotransferase class I/II-fold pyridoxal phosphate-dependent enzyme. predicted role: biosynthetic, additional; domain order Aminotran_1_2

References: doi:10.1002/anie.201903500